mycothiol-mediated detoxification

Organisms with evidence: Mycobacterium tuberculosis H37Rv, Mycolicibacterium smegmatis
Source: MetaCyc
The source copy stores no step order; order and directions below are inferred from shared metabolites.

Steps:
1. mycothiol + monobromobimane => H+ + mycothiol-bimane conjugate + bromide (RXN1G-0; spontaneous)
2. mycothiol-bimane conjugate + H2O => 1-(2-amino-2-deoxy-α-D-glucopyranosyl)-1D-myo-inositol + bimane N-acetyl-L-cysteinyl conjugate (EC 3.5.1.115; RXN1G-186)
   enzyme: mycothiol S-conjugate amidase [Mycobacterium tuberculosis], encoded by mca (O53430); activated by Zn2+ (allosteric)
   enzyme: mycothiol S-conjugate amidase, gene not recorded; activated by Zn2+ (allosteric); inhibited by o-phenanthroline
   enzyme: mycothiol S-conjugate amidase [Mycobacterium smegmatis], encoded by mca

Genes (1): mca

Identifier: PWY1G-1
Synonyms: MSH detoxification pathway
Pathway class: Detoxification
Expected taxonomic range: Actinobacteria
